ASP-tRNAs (cpd22286) in ModelSEED biochemistry

formula C28H35N11O21P3R, charge -2; SMILES *OP(=O)(O)OC[C@H]1O[C@@H](n2ccc(N)nc2=O)[C@H](O)[C@@H]1OP(=O)([O-])OC[C@H]1O[C@@H](n2ccc(N)nc2=O)[C@H](O)[C@@H]1OP(=O)([O-])OC[C@H]1O[C@@H](n2cnc3c(N)ncnc32)[C@H](O)[C@@H]1O

Synonyms: TRNA(ASP); tRNAasp

MetaCyc ASP-tRNAs

Formed in:
- H2O + D-aspartyl-tRNA-Asp <=> D-Aspartate + ASP-tRNAs (rxn44161)
Consumed in:
- ATP + L-Aspartate + ASP-tRNAs <=> PPi + AMP + H+ + Charged-ASP-tRNAs (rxn19211, EC 6.1.1.12)
- ATP + L-Aspartate + ASP-tRNAs <=> PPi + AMP (rxn47838, EC 6.1.1.12)